iJN746: genome-scale metabolic model of Pseudomonas putida KT2440
A model in the BiGG Models knowledgebase.

The model has 1054 reactions, 907 metabolites and 746 genes. Metabolites by compartment: cytosol 695, periplasm 124, extracellular space 88.

Subsystems (reactions, genes):
- Transport: 149, 103
- Extracellular exchange: 88, 0
- Glycerophospholipid Metabolism: 62, 14
- Fatty Acid  Biosynthesis: 58, 12
- Purine Metabolism: 52, 32
- Fatty Acid Metabolism: 36, 12
- Porphyrin and Chlorophyll Metabolism: 34, 32
- Pyrimidine Metabolism: 34, 23
- B-Ketoadipate pathway: 32, 36
- Toluene Pathway: 30, 16
- PHAs Metabolism: 27, 5
- Arginine and Proline Metabolism: 26, 38
- Glycine, Serine and threonine metabolism: 25, 41
- Glycolysis: 22, 26
- Lysine Metabolism: 21, 24
- Phenylalanine Tyrosine Tryptophan Biosynthesis: 20, 24
- Valine, leucine and isoleucine degradation: 18, 9
- Glutamate Metabolism: 18, 22
- TCA Cycle: 17, 22
- Methionine Metabolism: 16, 14
- Histidine Metabolism: 15, 16
- Lysine Biosynthesis: 13, 12
- Sulfur Metabolism: 13, 12
- Pantothenate and CoA Biosynthesis: 13, 14
- Reactions with no subsystem: 12, 17
- Valine, Leucine, and Isoleucine Metabolism: 12, 11
- Intracellular demand: 12, 0
- Folate Biosynthesis: 11, 9
- Urea cycle/amino group metabolism: 11, 14
- Steroid biosynthesis: 10, 9
- Gluconeogenesis: 9, 11
- Riboflavin Metabolism: 9, 9
- Oxidative Phosphorylation: 9, 45
- Alanine and Aspartate Metabolism: 8, 7
- Vitamin B6 Metabolism: 8, 8
- Nicotinate and Nicotinamide: 8, 8
- Homogentisate Pathway: 7, 8
- Peptidoglycan Biosynthesis: 7, 7
- Pentose Phosphate Pathway: 7, 6
- Intracellular source/sink: 7, 0
- Nicotinic acid pathway: 6, 0
- One Carbon pool by folate: 6, 7
- Phenylacetyl-CoA pathway: 6, 13
- Propanoate Metabolism: 6, 5
- Cysteine Metabolism: 5, 4
- Aminosugar Metabolism: 5, 4
- Nitrogen Metabolism: 4, 7
- Gallic acid Metabolism: 4, 1
- Glycolate metabolism: 4, 6
- Ribose Metabolism: 4, 3
- Synthesis and degradation of Ketones Bodies: 3, 4
- Thiamine Metabolism: 2, 2
- Fructose Metabolism: 2, 3
- Pyruvate Met: 2, 2
- Methane Metabolism: 2, 8
- Biomass and maintenance functions: 1, 0
- Other: 1, 3
- Purine metabolism: 1, 1
- Glutathione Metabolism: 1, 3
- others: 1, 2
- Glutamate metabolism: 1, 1
- Glycine and Serine Metabolism: 1, 1

Biomass reaction BiomassKT TEMP: 0.05 5-Methyltetrahydrofolate + 5e-05 Acetyl-CoA + 0.488 L-Alanine + 0.001 AMP + 0.281 L-Arginine + 0.229 L-Asparagine + 0.229 L-Aspartate + 45.7318 ATP + 6e-06 Coenzyme A + 0.0005 Cyclopropane phosphatidylethanolamine (dihexadec-9,10-cyclo-anoyl, n-C16:0 cyclo) + 0.0005 Cyclopropane phosphatidylethanolamine (dioctadec-11,12-cyclo-anoyl, n-C18:0 cyclo) + 0.0005 Cyclopropane phosphatidylglycerol (dihexadec-9,10-cyclo-anoyl, n-C16:0 cyclo) + 0.0005 Cyclopropane phosphatidylglycerol (dioctadec-11,12-cyclo-anoyl, n-C18:0 cyclo) + 0.126 CTP + 0.087 L-Cysteine + 0.0247 DATP + 0.0254 DCTP + 0.0254 DGTP + 0.0247 DTTP + 1e-05 Flavin adenine dinucleotide oxidized + 0.25 L-Glutamine + 0.25 L-Glutamate + 0.582 Glycine + 0.203 GTP + 45.5608 H2O + 0.0005 Heme O + 0.09 L-Histidine + 0.276 L-Isoleucine + 0.428 L-Leucine + 0.326 L-Lysine + 0.146 L-Methionine + 0.00215 Nicotinamide adenine dinucleotide + 5e-05 Nicotinamide adenine dinucleotide - reduced + 0.00013 Nicotinamide adenine dinucleotide phosphate + 0.0004 Nicotinamide adenine dinucleotide phosphate - reduced + 0.0005 Phosphatidylethanolamine (didodecanoyl, n-C12:0) + 0.0005 Phosphatidylethanolamine (dihexadecanoyl, n-C16:0) + 0.0005 Phosphatidylethanolamine (dihexadec-9enoyl, n-C16:1) + 0.0005 Phosphatidylethanolamine (dioctadecanoyl, n-C18:0) + 0.0005 Phosphatidylethanolamine (dioctadec-11-enoyl, n-C18:1) + 0.0005 Phosphatidylglycerol (didodecanoyl, n-C12:0) + 0.0005 Phosphatidylglycerol (dihexadecanoyl, n-C16:0) + 0.0005 Phosphatidylglycerol (dioctadecanoyl, n-C18:0) + 0.176 L-Phenylalanine + 0.21 L-Proline + 0.035 Putrescine + 0.205 L-Serine + 0.0005 Siroheme + 3e-06 Succinyl-CoA + 0.241 L-Threonine + 0.054 L-Tryptophan + 0.131 L-Tyrosine + 0.003 UDPglucose + 0.136 UTP + 0.402 L-Valine => 45.5608 ADP + 45.5603 H+ + 45.5628 Phosphate + 0.7302 Diphosphate